Aldh3b1 (MGI:MGI:1914939)
GO-CAM causal activity model. Organism: Mus musculus.

Annotated activities:
- Aldh3b1 has aldehyde dehydrogenase (NAD+) activity [direct assay: PMID 25286108]
- Aldh3b1 has aldehyde dehydrogenase [NAD(P)+] activity [sequence orthology: PMID 20699116]
- Aldh3b1 acts causally upstream of or within aldehyde catabolic process [sequence orthology: GO_REF:0000008]
- Aldh3b1 acts causally upstream of or within response to oxidative stress [sequence orthology: GO_REF:0000008]
- Aldh3b1 acts causally upstream of or within cellular response to oxidative stress [sequence orthology: GO_REF:0000008]
- Aldh3b1 acts causally upstream of or within aldehyde metabolic process [curator inference: PMID 25286108]
Other statements:
- Aldh3b1 (located in cytoplasm) [sequence orthology: GO_REF:0000008]
- Aldh3b1 (located in cytosol (part of liver)) [direct assay: PMID 20699116]
- Aldh3b1 (located in cytosol (part of metanephros)) [direct assay: PMID 20699116]
- Aldh3b1 (located in plasma membrane) [direct assay: PMID 25286108]